Pathway figure: Scheme for illustrating the effect of Naproxen on the regulation of cell cycle and apoptosis mediated through the inhibition of the PI3-K signaling pathway
Paper: Naproxen induces cell cycle arrest and apoptosis in human urinary bladder cancer cell lines and chemically induced cancers by targeting PI3-K. Mi-Sung Kim, et al. Cancer Prev Res (Phila). ;7(2):236-245. PMC3936888, F7
Possible Homo sapiens genes, matched automatically to the figure's text: MTOR, CDK4, BCL2, BAX

Caption: A scheme for illustrating the effect of Naproxen on the regulation of cell cycle and apoptosis mediated through the inhibition of the PI3-K signaling pathway.
